trans-delta2-butaenoyl-CoA (cpd16848) in ModelSEED biochemistry

Formed in:
- O2 + 2 H+ + Butyryl-CoA <=> H2O2 + trans-delta2-butaenoyl-CoA (rxn13069)
Consumed in:
- H2O + trans-delta2-butaenoyl-CoA <=> 2 H+ + 3-Hydroxybutanoyl-CoA (rxn12964)